MNXR198356: reaction in the MetaNetX namespace

Reaction: (E)-pent-3-en-2-one (MNXM1368528) + H(+) (MNXM1) + NADPH (MNXM738702) = pentan-2-one (MNXM4768) + NADP(+) (MNXM5)
Mass and charge balanced.

The same reaction in each source database:
- Rhea 50788: pentan-2-one + NADP(+) = (E)-pent-3-en-2-one + NADPH + H(+)
